Fibulin-5 (gene FBLN5, UniProt Q5EA62, BMDBP02718)

Organism: Bos taurus
Type: enzyme
General function: Involved in calcium ion binding
Specific function: Essential for elastic fiber formation, is involved in the assembly of continuous elastin (ELN) polymer and promotes the interaction of microfibrils and ELN. Stabilizes and organizes elastic fibers in the skin, lung and vasculature. Promotes adhesion of endothelial cells through interaction of integrins and the RGD motif. Vascular ligand for integrin receptors which may play a role in vascular development and remodeling. May act as an adapter that mediates the interaction between FBN1 and ELN.

Associated metabolites
Calcium